A KEGG ortholog group

Pathways
Legionellosis (map05134)

Functional classification
KEGG Orthology (KO) > Brite Hierarchies > Protein families: genetic information processing > Membrane trafficking
KEGG Orthology (KO) > Brite Hierarchies > Protein families: signaling and cellular processes > Exosome
KEGG Orthology (KO) > Brite Hierarchies > Protein families: signaling and cellular processes > GTP-binding proteins
Membrane trafficking > Endoplasmic reticulum (ER) - Golgi transport > Forward pathways > Rab GTPases
Membrane trafficking > Autophagy > Other autophagy associated proteins > Rab GTPases
Exosome > Exosomal proteins > Exosomal proteins of haemopoietic cells  (B-cell, T-cell, DC-cell, reticulocyte, and mast cell)
Exosome > Exosomal proteins > Exosomal proteins of other body fluids (saliva and urine)
Exosome > Exosomal proteins > Exosomal proteins of colorectal cancer cells
Exosome > Exosomal proteins > Exosomal proteins of bladder cancer cells
GTP-binding proteins > Small (monomeric) G-proteins > Rab Family > Rab1/35 [OT]

This ortholog is Ras-related protein Rab-1B.
KEGG ortholog K07875
Symbol: RAB1B

Genes in model organisms
Homo sapiens (human): RAB1B
Mus musculus (house mouse): Rab1b
Rattus norvegicus (rat): Rab1b

References
Overmeyer JH et al. The putative "switch 2" domain of the Ras-related GTPase, Rab1B, plays an essential role in the interaction with Rab escort protein. Mol Biol Cell 9:223-35 (1998) PMID:9437002
